# S15 regulon

Organism: Shewanella oneidensis MR-1
Source: RegPrecise 3
Regulator type: RNA regulatory element
Size: 1 genes in 1 operons
Method: comparative genomics reconstruction; positions are relative to the first gene's start codon

Regulated operons:
Operon rpsO
  Element: CCTCTGGCTGAGTTA... at -56 (score 98.6)
  rpsO (SO_1207): SSU ribosomal protein S15p (S13e)

Biological process: Ribosome biogenesis
Regulator family: RF00114
Regulog: S15 - Shewanellaceae
